A human signalling or metabolic network element (an asterisk marks a variant)

Definition
(RAC1,CDC42) -> PAK1 -> RAF -> MEK -> ERK

Steps
1. (RAC1,CDC42) activates PAK1.
2. PAK1 activates RAF (ARAF, BRAF, RAF1).
3. RAF activates MEK (MAP2K1, MAP2K2).
4. MEK activates ERK (MAPK1, MAPK3).

Genes
  RAC1; Rac family small GTPase 1 (GeneID 5879)
  CDC42; cell division cycle 42 (GeneID 998)
  PAK1; p21 (RAC1) activated kinase 1 (GeneID 5058)
  ARAF; A-Raf proto-oncogene, serine/threonine kinase (GeneID 369)
  BRAF; B-Raf proto-oncogene, serine/threonine kinase (GeneID 673)
  RAF1; Raf-1 proto-oncogene, serine/threonine kinase (GeneID 5894)
  MAP2K1; mitogen-activated protein kinase kinase 1 (GeneID 5604)
  MAP2K2; mitogen-activated protein kinase kinase 2 (GeneID 5605)
  MAPK1; mitogen-activated protein kinase 1 (GeneID 5594)
  MAPK3; mitogen-activated protein kinase 3 (GeneID 5595)

Name of this network: RAC/CDC42-PAK-ERK signaling pathway
KEGG network element N01119, Homo sapiens
Type: Reference

Network maps
  Salmonella (nt06181)

Pathways
  MAPK signaling pathway (hsa04010)

References
  Shaul YD and Seger R. The MEK/ERK cascade: from signaling specificity to diverse functions. Biochim Biophys Acta 1773:1213-26 (2007) doi:10.1016/j.bbamcr.2006.10.005
  Frost JA et al. Cross-cascade activation of ERKs and ternary complex factors by Rho family proteins. EMBO J 16:6426-38 (1997) PMID:9351825
